Organism: Saccharomyces cerevisiae S288C
Source: Gene Ontology annotations (SGD)

Repressed targets (1):
- DCS1 (S000004260), 5'-(N(7)-methyl 5'-triphosphoguanosine)-(mRNA) diphosphatase: target of enzyme inhibitor activity, direct assay, PMID 16963086

Protein: DCS2
Regulator gene: S000005699, 5'-(N(7)-methyl 5'-triphosphoguanosine)-(mRNA) diphosphatase
